gadusol biosynthesis (MetaCyc pathway)

4 reactions in ModelSEED biochemistry, ordered through shared intermediates.

1. Sedoheptulose7-phosphate => Phosphate + 2-epi-5-epi-valiolone
  RXN-9140.c, rxn25385
2. NAD + 2-epi-5-epi-valiolone <=> NADH + 2 H+ + 1,4,5-trihydroxy-5-hydroxymethyl-cyclohex-1-en-3-one
  unnamed reaction, rxn41487; EC 1.1.1.M23
3. S-Adenosyl-L-methionine + 1,4,5-trihydroxy-5-hydroxymethyl-cyclohex-1-en-3-one <=> S-Adenosyl-homocysteine + H+ + (4R,5R)-3,4,5-trihydroxy-5-(hydroxymethyl)-2-methoxycyclohex-2-en-1-one
  unnamed reaction, rxn45663; EC 2.1.1.M22
4. alpha-D-sedoheptulopyranose 7-phosphate => Phosphate + 2-epi-5-epi-valiolone
  unnamed reaction, rxn48535; EC 4.2.3.152

Classes: Secondary Metabolite Biosynthesis